nudC-hemE-nfi
Escherichia coli K-12 MG1655, RegulonDB 14.5

Location: 4196903-4199461, forward strand
Promoter sequences: the transcription start is the capital letter

Genes in order:
1. nudC (b3996): RNA decapping hydrolase
2. hemE (b3997): uroporphyrinogen decarboxylase
3. nfi (b3998): endonuclease V

Transcription units:
- nudC, hemE, nfi. Weak evidence, PMID 31964733.
